Targets of SIP3
Saccharomyces cerevisiae S288C, Saccharomyces Genome Database

Regulator gene: YNL257C, Sip3p

Targets (11):
- HSP30 (YCR021C), Hsp30p: microarray RNA expression level
- YDR316W-A, gag protein: microarray RNA expression level
- YJR037W: microarray RNA expression level
- NCW2 (YLR194C), Ncw2p: microarray RNA expression level
- DIA1 (YMR316W), Dia1p: microarray RNA expression level
- APJ1 (YNL077W), Apj1p: microarray RNA expression level
- YOL014W, uncharacterized protein: microarray RNA expression level
- CMK2 (YOL016C), calmodulin-dependent protein kinase CMK2: microarray RNA expression level
- RCN2 (YOR220W), Rcn2p: microarray RNA expression level
- YOR385W, uncharacterized protein: microarray RNA expression level
- CIP1 (YPL014W), Cip1p: microarray RNA expression level
